SynGO synapse annotation of Prkcz
Organism: Rattus norvegicus
Type: Gene Ontology causal activity model
Rationale: Using immuno electron microscopy, it is shown that PKM-zeta (a splice variant of the PRKCZ gene) is present at the PSD. No staining was observed in the presynaptic terminal. The authors claim that the staining is no present in KO controls, but do not provide the data for this. 13/3/2017 Pim: - Used antibody does not differentiate between PKCzeta and PKMzeta (isoform of PKCzeta gene). Authors state: "PKMζ mRNA and protein are expressed almost exclusively in brain, whereas the full-length PKCζ mRNA and protein are not expressed in forebrain, except in the lateral olfactory tract [3,5,6]. Therefore, in hippocampus and neocortex, immunostaining with antisera to ζ will specifically determine the localization of PKMζ.". Experimental description: Male two to three month-old Sprague-Dawley rats were anaes- thetized by intraperitoneal injection with sodium pentobarbital (45 mg/60 g body weight, Anpro Pharmaceutical, Arcadia, CA, USA) before intracardiac perfusion, according to State University of New York Downstate Medical Center Animal Use and Care Committee standards.

Annotated activities:
1. activity of Prkcz [PMID 24298142]
   occurs in: postsynaptic density (part of hippocampal formation) [PMID 24298142]

Gene products: Prkcz